Pathway figure: Metabolic pathway showing lysoPL (lysophosphospholipids)/lysoPA (lysophosphatidic acid) regulatory genes that are significantly altered by ANRIL knockdown in HEK cells.Genes that metabolize these lipids are shown
Paper: Metabolic Dysregulation of the Lysophospholipid/Autotaxin Axis in the Chromosome 9p21 Gene SNP rs10757274. Sven W. Meckelmann, et al. Circ Genom Precis Med. 2020 Jun;13(3):e002806-e002806. PMC7299226, Figure 6
Possible Homo sapiens genes, matched automatically to the figure's text: PC, PLA2G4C, PNPLA2, LPCAT1, LPCAT2, MBOAT2, LPCAT3, ACSL6, ENPP2, PLA2G7, LCAT, PLPP1, DGKA, PLBD1, PLPP2, PLPPR2

Caption: Metabolic pathway showing lysoPL (lysophosphospholipids)/lysoPA (lysophosphatidic acid) regulatory genes that are significantly altered by ANRIL knockdown in HEK cells.Genes that metabolize these lipids are shown. Full data on their transcriptional regulation is provided in Table , Tab VII in the Data Supplement. LCAT was not significantly regulated but is shown for completeness.
